Genistein
Danio rerio, Comparative Toxicogenomics Database, MeSH D019833

Genistein results in increased expression of mRNA:
- ankrd50l, antxr2a, atf3, atf5b, baxa, bmb, bpgm, caprin1b, casp8, ccng1, cdk5r1b, cdkn1a, cebpz, cep63, cgnl1, cisha, clptm1l, cnbpa, col11a2, copb2, crema, crybb1l1, csrp2, dhrs13a.2, e2f7, exo5, fanci, fip1l1a, fosab, foxo3b, gadd45aa, gadd45bb, gadd45ga, ghrh, gtpbp1l, gusb, hdlbpa, hspa9, hspb9, igfbp1a, isg15, isg20, jdp2b, klf4, litaf, lmnb1, lnx1, lyrm1, mafga, mat2al, mdm2, mlx, mmp2, mn1b, nfe2l2b, ngs, noc2l, nrp1a, pargl, parp3, pfkfb4b, phlda2, phlda3, phtf2, pik3r1, pik3r3a, pimr115, pimr188, pimr191, pimr213, pimr60, pimr62, plekhf2, plod3, pomk, prdm10, primpol, prkcbb, prodha, pycr1b, qtgal, rasl11b, rbl2, rhoub, rnaseh2b, rnf139, rnf169, rps27.2, rpz5, rrm2, rspo1, sec23b, sesn1, sesn3, sf1, sgca, sgcb, sgk1, slc16a9b, slc45a4b, smdt1a, spon1a, ssrp1b, stm, stub1, syngr1b, tcap, tdh, tk1, tmem204, tmem79a, tp53, tp53inp1, ubap2b, ubtd1b, uroc1, usp2a, vrk2, vtg4, vtg5, vtg6, wdr24, ybx1, zdhhc20b, znf1043, znf1065, znf106a, znf706, znf740b (PMID 29458080)
- zp2.1, zp2.2, zp2.6, zp3.2, zp3b (PMID 18214933)
- lhb, vtg1 (PMID 27492224)
- cyp19a1b (PMID 18461179)

Genistein results in decreased expression of mRNA:
- agxtb, alas2, ankrd1b, apoba, apobb.1, ascl1a, atp1b2b, bcl11ba, cdh11, cetn3, cipcb, clk4a, dld, dysf, ecrg4b, elf3, elovl4b, epb41b, etnppl, fabp10a, g6pc1a.2, hemgn, kmt2bb, mapkbp1, muc5.2, neb, neurod4, nrxn3a, nt5c2l1, ntng2a, or94a1, pcdh1g12, pim2, plecb, plekhf1, rsrp1, scn1bb, six7, sox6, st3gal3b, syne2a, tenm3, tmx3a, trim35-34, ttn.1, ttn.2, txnipb, uox, zbtb20, zfhx3b (PMID 29458080)
- cyp19a1a (PMID 18461179)
- dmbx1a (PMID 18214933)

Genistein affects the expression of mRNA:
- bzw1a, cap1, ccna1, ccna2, ccnb1, ccnb2, cdc20, cdk1, chn1, cyp11a1.1, gdf3, eif4ebp3l, f2, fgg, gdi2, hgd, hpda, mcm2, mcm4, plg, rangap1b, smarca2, tubgcp5, vtg2, vtg3, vtg5, vtg6, vtg7 (PMID 18214933)

Genistein results in increased expression of protein:
- inhbab, lhcgr (PMID 23851042)
- cyp19a1b (PMID 28728110)

Genistein results in increased activity of protein:
- esr1, esr2a, esr2b (PMID 22045033)

Interactions in context:
- Genistein binds to and results in increased activity of ESR1 protein (PMID 33049310)
- Genistein binds to and results in increased activity of ESR2A protein (PMID 33049310)
- Genistein binds to and results in increased activity of ESR2B protein (PMID 33049310)

Effects on cell and tissue processes:
- Genistein results in increased apoptotic DNA fragmentation, in Embryo, Nonmammalian, Brain (PMID 19750021)
- Genistein results in increased apoptotic DNA fragmentation, in Embryo, Nonmammalian, Spinal Cord (PMID 19750021)
- Genistein affects blood circulation, in Embryonic Structures, Blood (PMID 24992288)
- Genistein affects blood coagulation, in Embryonic Structures, Blood (PMID 24992288)
- Genistein results in increased chemosensory behavior (PMID 29499247)
- Genistein results in decreased embryonic morphogenesis, in Embryo, Nonmammalian (PMID 27492224)
- Genistein affects embryonic organ development, in Embryo, Nonmammalian (PMID 19750021)
- Genistein affects embryonic organ development, in Embryo, Nonmammalian, Spine (PMID 19750021)
- [Genistein affects embryonic organ development] which affects heart development, in Embryo, Nonmammalian, Heart (PMID 19750021)
- Genistein affects hatching, in Embryo, Nonmammalian (PMID 19750021)
- Genistein results in increased positive regulation of locomotion involved in locomotory behavior (PMID 29499247)
- Genistein affects regulation of heart rate, in Embryo, Nonmammalian (PMID 19750021)
- Isoproterenol inhibits the reaction [Genistein affects regulation of heart rate], in Embryo, Nonmammalian (PMID 19750021)
